iZ_1308: Purine and Pyrimidine Biosynthesis
Organism: Escherichia coli O157:H7 str. EDL933
26 reactions and 22 genes.

1. Phosphoribosylaminoimidazole carboxylase (mutase rxn), EC 5.4.99.18
   5-amino-1-(5-phospho-D-ribosyl)imidazole-4-carboxylate <-> 5-phosphoribosyl-5-carboxyaminoimidazole  (cytosol)
   Genes: purE [Z0678]
   Rhea 13194, 13196; KEGG R07405; MetaNetX MNXR95645

2. Aspartate carbamoyltransferase, EC 2.1.3.2
   L-Aspartate + Carbamoyl phosphate -> N-Carbamoyl-L-aspartate + H+ + Phosphate  (cytosol)
   Genes: (pyrI [Z5855] and pyrB [Z5856]) or pyrB [Z5856]
   Rhea 20015, 20014; KEGG R01397; MetaNetX MNXR96080

3. Dihydroorotase, EC 3.5.2.3
   (S)-Dihydroorotate + H2O <-> N-Carbamoyl-L-aspartate + H+  (cytosol)
   Genes: pyrC [Z1699]
   Rhea 24296, 24298; KEGG R01993; MetaNetX MNXR97428

4. CTP synthase (glutamine), EC 6.3.4.2
   ATP + L-Glutamine + H2O + UTP -> ADP + CTP + L-Glutamate + 2 H+ + Phosphate  (cytosol)
   Genes: pyrG [Z4095]
   Rhea 26427, 26429; KEGG R00573; MetaNetX MNXR96945

5. Dihydoorotic acid dehydrogenase (quinone8)
   (S)-Dihydroorotate + Ubiquinone-8 -> Orotate + Ubiquinol-8  (cytosol)
   Genes: pyrD [Z1294]
   Rhea 28689, 28688; MetaNetX MNXR97418

6. Orotate phosphoribosyltransferase, EC 2.4.2.10
   Orotidine 5'-phosphate + Diphosphate <-> Orotate + 5-Phospho-alpha-D-ribose 1-diphosphate  (cytosol)
   Genes: pyrE [Z5066]
   Rhea 10381, 10383; KEGG R01870; MetaNetX MNXR102231

7. Glutamine phosphoribosyldiphosphate amidotransferase, EC 2.4.2.14
   L-Glutamine + H2O + 5-Phospho-alpha-D-ribose 1-diphosphate -> L-Glutamate + Diphosphate + 5-Phospho-beta-D-ribosylamine  (cytosol)
   Genes: purF [Z3574]
   Rhea 14905, 14908; KEGG R01072; MetaNetX MNXR100287

8. Phosphoribosylglycinamide synthase, EC 6.3.4.13
   ATP + Glycine + 5-Phospho-beta-D-ribosylamine <-> ADP + N1-(5-Phospho-D-ribosyl)glycinamide + H+ + Phosphate  (cytosol)
   Genes: purD [Z5582]
   KEGG R04144; MetaNetX MNXR103139

9. Phosphoribosylglycinamide formyltransferase, EC 2.1.2.2
   10-Formyltetrahydrofolate + N1-(5-Phospho-D-ribosyl)glycinamide <-> N2-Formyl-N1-(5-phospho-D-ribosyl)glycinamide + H+ + 5,6,7,8-Tetrahydrofolate  (cytosol)
   Genes: purN [Z3763]
   Rhea 15053, 15054; KEGG R04325; MetaNetX MNXR99623

10. Phosphoribosylformylglycinamidine synthase, EC 6.3.5.3
   ATP + N2-Formyl-N1-(5-phospho-D-ribosyl)glycinamide + L-Glutamine + H2O -> ADP + 2-(Formamido)-N1-(5-phospho-D-ribosyl)acetamidine + L-Glutamate + H+ + Phosphate  (cytosol)
   Genes: purL [Z3835]
   Rhea 17132, 17129; MetaNetX MNXR138721

11. Phosphoribosylaminoimidazole synthase, EC 6.3.3.1
   ATP + 2-(Formamido)-N1-(5-phospho-D-ribosyl)acetamidine -> ADP + 5-amino-1-(5-phospho-D-ribosyl)imidazole + 2 H+ + Phosphate  (cytosol)
   Genes: purM [Z3762]
   Rhea 23033, 23032; MetaNetX MNXR138720

12. Phosphoribosylaminoimidazole carboxylase, EC 6.3.4.18
   5-amino-1-(5-phospho-D-ribosyl)imidazole + ATP + Bicarbonate -> 5-phosphoribosyl-5-carboxyaminoimidazole + ADP + H+ + Phosphate  (cytosol)
   Genes: purK [Z0677]
   Rhea 19318, 19320; MetaNetX MNXR95644

13. Phosphoribosylaminoimidazolecarboxamide formyltransferase, EC 2.1.2.3
   10-Formyltetrahydrofolate + 5-Amino-1-(5-Phospho-D-ribosyl)imidazole-4-carboxamide <-> 5-Formamido-1-(5-phospho-D-ribosyl)imidazole-4-carboxamide + 5,6,7,8-Tetrahydrofolate  (cytosol)
   Genes: purH [Z5583]
   Rhea 22192, 22193; KEGG R04560; MetaNetX MNXR95639

14. IMP cyclohydrolase, EC 2.1.2.3, 3.5.4.10
   H2O + IMP <-> 5-Formamido-1-(5-phospho-D-ribosyl)imidazole-4-carboxamide  (cytosol)
   Genes: purH [Z5583]
   Rhea 18446, 18445; KEGG R01127; MetaNetX MNXR100783

15. GAR transformylase-T, EC 2.1.2.-
   ATP + Formate + N1-(5-Phospho-D-ribosyl)glycinamide -> ADP + N2-Formyl-N1-(5-phospho-D-ribosyl)glycinamide + H+ + Phosphate  (cytosol)
   Genes: purT [Z2901]
   Rhea 24830, 24832; KEGG R06974; MetaNetX MNXR100042

16. Dihydroorotic acid (menaquinone-8)
   (S)-Dihydroorotate + Menaquinone 8 -> Menaquinol 8 + Orotate  (cytosol)
   Genes: pyrD [Z1294]
   Rhea 29200, 29201; MetaNetX MNXR97421

17. Orotidine-5'-phosphate decarboxylase, EC 4.1.1.23
   H+ + Orotidine 5'-phosphate -> CO2 + UMP  (cytosol)
   Genes: pyrF [Z2525]
   Rhea 11597, 11599; KEGG R00965; MetaNetX MNXR102190

18. Phosphoribosylaminoimidazolesuccinocarboxamide synthase, EC 6.3.2.6
   5-amino-1-(5-phospho-D-ribosyl)imidazole-4-carboxylate + L-Aspartate + ATP -> (S)-2-[5-Amino-1-(5-phospho-D-ribosyl)imidazole-4-carboxamido]succinate + ADP + H+ + Phosphate  (cytosol)
   Genes: purC [Z3735]
   Rhea 22631, 22628; KEGG R04591; MetaNetX MNXR108987

19. Adenylosuccinate lyase, EC 4.3.2.2
   (S)-2-[5-Amino-1-(5-phospho-D-ribosyl)imidazole-4-carboxamido]succinate <-> 5-Amino-1-(5-Phospho-D-ribosyl)imidazole-4-carboxamide + Fumarate  (cytosol)
   Genes: purB [Z1860]
   Rhea 23920, 23923; KEGG R04559; MetaNetX MNXR108966

20. Adenylsuccinate lyase, EC 4.3.2.2
   N6-(1,2-Dicarboxyethyl)-AMP <-> AMP + Fumarate  (cytosol)
   Genes: purB [Z1860]
   Rhea 16854, 16853; KEGG R01083; MetaNetX MNXR95493

21. Fumarate dependent DHORD, EC 1.3.98.1
   (S)-Dihydroorotate + Fumarate -> Orotate + Succinate  (cytosol)
   Rhea 30059, 30060; KEGG R01867; MetaNetX MNXR97425

22. Phosphoribosylaminoimidazolesuccinocarboxamide synthase, EC 6.3.2.6
   5-amino-1-(5-phospho-D-ribosyl)imidazole-4-carboxylate + L-Aspartate + ATP <-> (S)-2-[5-Amino-1-(5-phospho-D-ribosyl)imidazole-4-carboxamido]succinate + ADP + H+ + Phosphate  (cytosol)
   Genes: purC [Z3735]
   Rhea 22631, 22628; KEGG R04591; MetaNetX MNXR108987

23. Adenylosuccinate synthase, EC 6.3.4.4
   L-Aspartate + GTP + IMP -> N6-(1,2-Dicarboxyethyl)-AMP + GDP + 2 H+ + Phosphate  (cytosol)
   Genes: purA [Z5784]
   Rhea 15755, 15756; KEGG R01135; MetaNetX MNXR95495

24. GMP reductase, EC 1.7.1.7
   GMP + 2 H+ + Nicotinamide adenine dinucleotide phosphate - reduced -> IMP + Nicotinamide adenine dinucleotide phosphate + Ammonium  (cytosol)
   Genes: guaC [Z0114]
   Rhea 17186, 17188; KEGG R01134; MetaNetX MNXR100382

25. IMP dehydrogenase, EC 1.1.1.205
   H2O + IMP + Nicotinamide adenine dinucleotide -> H+ + Nicotinamide adenine dinucleotide - reduced + Xanthosine 5'-phosphate  (cytosol)
   Genes: guaB [Z3772]
   Rhea 11711, 11710; KEGG R01130; MetaNetX MNXR100830

26. GMP synthase, EC 6.3.5.2
   ATP + L-Glutamine + H2O + Xanthosine 5'-phosphate -> AMP + L-Glutamate + GMP + 2 H+ + Diphosphate  (cytosol)
   Genes: guaA [Z3771]
   Rhea 11680, 11682; KEGG R01231; MetaNetX MNXR100384

Genes: purB, purA, purH, purK, purE, pyrI, pyrB, pyrG, pyrD, pyrC, purF, guaC, guaA, guaB, purN, purT, pyrF, pyrE, purD, purM, purC, purL